Maltodextrins (cpd27490) in ModelSEED biochemistry

formula C18H31O16R, charge 0; SMILES *O[C@H]1[C@H](O)[C@@H](O)[C@@H](O[C@H]2[C@H](O)[C@@H](O)[C@@H](O[C@H]3[C@H](O)[C@@H](O)C(O)O[C@@H]3CO)O[C@@H]2CO)O[C@@H]1CO

Synonyms: 4-{(1,4)-alpha-D-glucosyl}(n-1)-D-glucose; a maltodextrin; maltodextrin(n)

MetaCyc Maltodextrins

Formed in:
- MALTOOLIGOSYLTREHALOSE <=> TRHL + Maltodextrins (rxn17922, EC 3.2.1.141)
- H2O + Cyclodextrins <=> Maltodextrins (rxn19335, EC 3.2.1.54)
- H2O + Starch <=> Maltose + D-Glucose + Maltodextrins (rxn22515, EC 3.2.1.-)
- Glycogens <=> Maltodextrins (rxn23920, EC 3.2.1.68)
- H2O + Glycogens <=> Maltodextrins (rxn44105)
- H2O + Starch <=> D-Glucose + Maltose + Maltodextrins (rxn45644)
- H2O + MALTOOLIGOSYLTREHALOSE <=> TRHL + Maltodextrins (rxn45707, EC 3.2.1.141)
- H2O + CPD0-971 <=> CPD0-1027 + Maltodextrins (rxn47669, EC 3.2.1.142)
- Phosphate + Maltodextrins <=> Glucose-1-phosphate + Maltodextrins (rxn60821)
Consumed in:
- Maltodextrins <=> MALTOOLIGOSYLTREHALOSE (rxn18987, EC 5.4.99.15)
- Maltodextrins <=> Maltotetraose (rxn19938)
- H2O + H+ + Maltodextrins <=> Maltose + alpha-D-Glucose (rxn22513, EC 3.2.1.-)
- H2O + ATP + Maltodextrins <=> Phosphate + AMP + 6-Phosphogluco-Maltodextrins (rxn22520, EC 2.7.9.4)
- H2O + Maltodextrins <=> D-Glucose + Maltose (rxn43391)
- H2O + ATP + Maltodextrins <=> Phosphate + AMP (rxn47367)